Curated chemical-gene interactions, Comparative Toxicogenomics Database
Organism: Mus musculus

The compound results in decreased activity of protein:
- Ano1, Ano6 (PMID 24478309)

Effects on cell and tissue processes:
- the compound inhibits the reaction [ANO1 protein results in increased chloride transmembrane transport], in CHO Cells (PMID 32201246)
- the compound results in increased negative regulation of gastro-intestinal system smooth muscle contraction, in Ileum (PMID 33872679)

Compound: T16AInh-A01 (MeSH C578466)
